DACT2 and the Beta-catenin/Cdc25c pathway
The new 6q27 tumor suppressor DACT2, frequently silenced by CpG methylation, sensitizes nasopharyngeal cancer cells to paclitaxel and 5-FU toxicity via β-catenin/Cdc25c signaling and G2/M arrest. Yan Zhang, et al. Clin Epigenetics. 2018;10:26. PMC6136178, F8

Proposed models how DACT2 affects the β-catenin/Cdc25c pathway in nasopharyngeal carcinoma. When β-catenin/LEF1 complex is activated, it promotes the development of nasopharyngeal carcinoma by targeting its downstream genes including Cdc25c, which plays a crucial role in regulating cell cycle G2/M stage. DACT2 inhibits the activity of β-catenin/LEF1 complex by competitively binding to β-catenin and downregulates the expression of Cdc25c and its downstream genes, which can suppress nasopharyngeal carcinoma growth

Automatic matches of the figure's words to Homo sapiens gene names (unchecked): DACT2, CTNNB1, LEF1, CDC25C, CCNB1
Automatic matches of the figure's words to Mus musculus gene names (unchecked): Dact2, Ctnnb1, Lef1, Cdc25c, Ccnb1
